MNXR157319: Fatty Acid Beta Oxidation (C10:2->C8:1), Mitochondrial

Reaction: NADH (MNXM10) + acetyl-CoA (MNXM1104266) + H(+) (MNXM1) + (5Z)-octenoyl-CoA (MNXM744804) = CoA (MNXM727276) + (2E,7Z)-decadienoyl-CoA (MNXM744409) + NAD(+) (MNXM8) + H2O (WATER)
Mass and charge balanced.
Compounds:
- NADH (MNXM10; chebi:57945), C21H27N7O14P2, charge -2, SMILES NC(=O)C1=CN([C@@H]2O[C@H](COP(=O)([O-])OP(=O)([O-])OC[C@H]3O[C@@H](N4C=NC5=C4N=CN=C5N)[C@H](O)[C@@H]3O)[C@@H](O)[C@H]2O)C=CC1
- acetyl-CoA (MNXM1104266; chebi:57288), C23H34N7O17P3S, charge -4, SMILES CC(=O)SCCNC(=O)CCNC(=O)[C@H](O)C(C)(C)COP(=O)([O-])OP(=O)([O-])OC[C@H]1O[C@@H](N2C=NC3=C2N=CN=C3N)[C@H](O)[C@@H]1OP(=O)([O-])[O-]
- H(+) (MNXM1; mnx:PROTON), H, charge 1, SMILES [H+]
- (5Z)-octenoyl-CoA (MNXM744804; chebi:233856), C29H44N7O17P3S, charge -4, SMILES CC/C=C\CCCC(=O)SCCNC(=O)CCNC(=O)[C@H](O)C(C)(C)COP(=O)([O-])OP(=O)([O-])OC[C@H]1O[C@@H](N2C=NC3=C2N=CN=C3N)[C@H](O)[C@@H]1OP(=O)([O-])[O-]
- CoA (MNXM727276; chebi:57287), C21H32N7O16P3S, charge -4, SMILES CC(C)(COP(=O)([O-])OP(=O)([O-])OC[C@H]1O[C@@H](N2C=NC3=C2N=CN=C3N)[C@H](O)[C@@H]1OP(=O)([O-])[O-])[C@@H](O)C(=O)NCCC(=O)NCCS
- (2E,7Z)-decadienoyl-CoA (MNXM744409; chebi:233853), C31H46N7O17P3S, charge -4, SMILES CC/C=C\CCC/C=C/C(=O)SCCNC(=O)CCNC(=O)[C@H](O)C(C)(C)COP(=O)([O-])OP(=O)([O-])OC[C@H]1O[C@@H](N2C=NC3=C2N=CN=C3N)[C@H](O)[C@@H]1OP(=O)([O-])[O-]
- NAD(+) (MNXM8; chebi:57540), C21H26N7O14P2, charge -1, SMILES NC(=O)C1=CC=C[N+]([C@@H]2O[C@H](COP(=O)([O-])OP(=O)([O-])OC[C@H]3O[C@@H](N4C=NC5=C4N=CN=C5N)[C@H](O)[C@@H]3O)[C@@H](O)[C@H]2O)=C1
- H2O (WATER; mnx:WATER), H2O, charge 0, SMILES [H]O[H]

The same reaction in each source database:
- BiGG FAOXC102C81m (Fatty Acid Beta Oxidation (C10:2->C8:1), Mitochondrial): Acetyl-CoA + H+ + Nicotinamide adenine dinucleotide - reduced + 5-Octenoyl Coenzyme A = Coenzyme A + H2O H2O + Nicotinamide adenine dinucleotide + 2,7-Decadienoyl Coenzyme A
- BiGG FAOXC102C81x (Fatty Acid Beta Oxidation (C10:2->C8:1), Peroxisomal): Acetyl-CoA + H+ + Nicotinamide adenine dinucleotide - reduced + 5-Octenoyl Coenzyme A = Coenzyme A + H2O H2O + Nicotinamide adenine dinucleotide + 2,7-Decadienoyl Coenzyme A
